STAT

Organism: Homo sapiens

Subunits
Signal transducer and activator of transcription 1-alpha/beta (STAT1, UniProt P42224). Signal transducer and transcription activator that mediates cellular responses to interferons (IFNs), cytokine KITLG/SCF and other cytokines and other growth factors. Following type I IFN (IFN-alpha and IFN-beta) binding to cell surface receptors, signaling via protein kinases leads to activation of Jak kinases (TYK2 and JAK1) and to tyrosine phosphorylation of STAT1 and STAT2. The phosphorylated STATs dimerize and associate with ISGF3G/IRF-9 to form a complex termed ISGF3 transcription factor, that enters the nucleus (PubMed:28753426). ISGF3 binds to the IFN stimulated response element (ISRE) to activate the transcription of IFN-stimulated genes (ISG), which drive the cell in an antiviral state. In response to type II IFN (IFN-gamma), STAT1 is tyrosine- and serine-phosphorylated (PubMed:26479788). It then forms a homodimer termed IFN-gamma-activated factor (GAF), migrates into the nucleus and binds to the IFN gamma activated sequence (GAS) to drive the expression of the target genes, inducing a cellular antiviral state. Becomes activated in response to KITLG/SCF and KIT signaling. May mediate cellular responses to activated FGFR1, FGFR2, FGFR3 and FGFR4.
Signal transducer and activator of transcription 2 (STAT2, UniProt P52630). Signal transducer and activator of transcription that mediates signaling by type I IFNs (IFN-alpha and IFN-beta). Following type I IFN binding to cell surface receptors, Jak kinases (TYK2 and JAK1) are activated, leading to tyrosine phosphorylation of STAT1 and STAT2. The phosphorylated STATs dimerize, associate with IRF9/ISGF3G to form a complex termed ISGF3 transcription factor, that enters the nucleus. ISGF3 binds to the IFN stimulated response element (ISRE) to activate the transcription of interferon stimulated genes, which drive the cell in an antiviral state.
Signal transducer and activator of transcription 3 (STAT3, UniProt P40763). Signal transducer and transcription activator that mediates cellular responses to interleukins, KITLG/SCF and other growth factors. May mediate cellular responses to activated FGFR1, FGFR2, FGFR3 and FGFR4. Binds to the interleukin-6 (IL-6)-responsive elements identified in the promoters of various acute-phase protein genes. Activated by IL31 through IL31RA. Cytoplasmic STAT3 represses macroautophagy by inhibiting EIF2AK2/PKR activity. Plays an important role in host defense in methicillin-resistant S.aureus lung infection by regulating the expression of the antimicrobial lectin REG3G (By similarity).
Signal transducer and activator of transcription 4 (STAT4, UniProt Q14765). Carries out a dual function: signal transduction and activation of transcription. Involved in IL12 signaling.
Signal transducer and activator of transcription 5A (STAT5A, UniProt P42229). Carries out a dual function: signal transduction and activation of transcription. Mediates cellular responses to the cytokine KITLG/SCF and other growth factors. Mediates cellular responses to ERBB4. May mediate cellular responses to activated FGFR1, FGFR2, FGFR3 and FGFR4. Binds to the GAS element and activates PRL-induced transcription. Regulates the expression of milk proteins during lactation.
Signal transducer and activator of transcription 5B (STAT5B, UniProt P51692). Carries out a dual function: signal transduction and activation of transcription. Mediates cellular responses to the cytokine KITLG/SCF and other growth factors. Binds to the GAS element and activates PRL-induced transcription.
Signal transducer and activator of transcription 6 (STAT6, UniProt P42226). Carries out a dual function: signal transduction and activation of transcription. Involved in IL4/interleukin-4- and IL3/interleukin-3-mediated signaling.

Reactions it takes part in
Receptor+JAK => STAT + PTPN11+GRB2 + PI3K
STAT => Cytokine-inducible SH2-containing protein + STAT
STAT => Deoxyribonucleic acid (DNA)
STAT => Proteasome